# NrtR2 regulon

Organism: Synechococcus sp. PCC 7002
Source: RegPrecise 3
Regulator type: Transcription factor
Regulation mode: repressor
Size: 3 genes in 3 operons
Method: comparative genomics reconstruction; positions are relative to the first gene's start codon

Regulated operons:
- pncB. Site: TTATTGTAAAATAAACACTAA at -50 (score 5.5). Genes: pncB (SYNPCC7002_A0508): Nicotinate phosphoribosyltransferase (EC 2.4.2.11).
- nadE. Site: TTGATGTAGAATCGACACTAA at -123 (score 5.7). Genes: nadE (SYNPCC7002_A1784): NAD synthetase (EC 6.3.1.5).
- pncA. Site: aatGTGTtttTaaaACACcAc at -66 (score 4.2). Genes: pncA (SYNPCC7002_A0642): Nicotinamidase (EC 3.5.1.19).

Biological process: NAD biosynthesis
Effector: Adenosine diphosphate ribose
Regulator family: NrtR
Regulator locus tag: SYNPCC7002_A2383
Regulog: NrtR2 - Cyanobacteria
